Reaction: H(+) [side 1] + (+)-alpha-tocopherol [side 2] + ADP [side 1] + phosphate [side 1] = (+)-alpha-tocopherol [side 1] + ATP [side 1] + H2O [side 1]
Mass and charge balanced. Transport between compartments.
Compounds:
- H(+) (MNXM1; mnx:PROTON), H, charge 1, SMILES [H+]
- (+)-alpha-tocopherol (MNXM2741; chebi:18145), C29H50O2, charge 0, SMILES CC1=C(O)C(C)=C2CC[C@@](C)(CCC[C@H](C)CCC[C@H](C)CCCC(C)C)OC2=C1C
- ADP (MNXM40333; chebi:456216), C10H12N5O10P2, charge -3, SMILES NC1=NC=NC2=C1N=CN2[C@@H]1O[C@H](COP(=O)([O-])OP(=O)([O-])[O-])[C@@H](O)[C@H]1O
- phosphate (MNXM9; chebi:43474), HO4P, charge -2, SMILES [H]OP(=O)([O-])[O-]
- ATP (MNXM3; chebi:30616), C10H12N5O13P3, charge -4, SMILES NC1=NC=NC2=C1N=CN2[C@@H]1O[C@H](COP(=O)([O-])OP(=O)([O-])OP(=O)([O-])[O-])[C@@H](O)[C@H]1O
- H2O (WATER; mnx:WATER), H2O, charge 0, SMILES [H]O[H]

The same reaction in each source database:
- BiGG: ADP C10H12N5O10P2 [cytosol] + H+ [cytosol] + Phosphate [cytosol] + Alpha-Tocopherol [extracellular] = ATP C10H12N5O13P3 [cytosol] + H2O H2O [cytosol] + Alpha-Tocopherol [cytosol]
- VMH: Water [cytosol] + ATP [cytosol] + (+)-alpha-tocopherol [cytosol] => h [cytosol] + ADP [cytosol] + hydrogenphosphate [cytosol] + (+)-alpha-tocopherol [extracellular]

Names: Efflux of alpha-Tocopherol into the lyphatics in chylomicrons

Source identifiers: BiGG VITEtl, VMH VITEtl
MetaNetX MNXR105204
